Relations of Homo sapiens IGHV7-81 in Comparative Toxicogenomics Database, through Pathway Commons
Pathway Commons computed the links between genes from records about chemicals. Many just mean that two genes share a chemical or a treatment in the cited papers.

IGHV7-81 is affected by CGP 52608 [PMID 28238834].
IGHV7-81 is in a complex with RORA.